ERK cascade ( GPCR signaling (G alpha s, PKA and ERK) )
Source: INOH, through Pathway Commons. Organism: Homo sapiens.
Genes (4): MAP2K1, MAP2K2, MAPK1, MAPK3
The pairs below are inferred automatically from reactions and complexes. Any citations are for those, not for the pair itself. Where INOH names a whole class, such as kinases, every member is listed, tested or not.

Binary relations derived from the pathway's reactions:
- MAP2K1 changes the state of MAPK1 [PMID 1330321, 1381507, 3287375, 7559390, 7651428, 7898932 and 983 more]; MAPK3 [PMID 1330321, 1381507, 1835084, 3287375, 7535768, 7559390 and 1109 more].
- MAP2K2 changes the state of MAPK1 [PMID 1330321, 1381507, 3287375, 7559390, 7651428, 7898932 and 154 more]; MAPK3 [PMID 1330321, 1381507, 1835084, 3287375, 7535768, 7559390 and 1099 more].
- MAP2K1 controls phosphorylation of MAPK1 [PMID 1330321, 1381507, 7559390, 7651428, 7898932, 7992057 and 938 more]; MAPK3 [PMID 1330321, 1381507, 1835084, 7535768, 7559390, 7651428 and 1060 more].
- MAP2K2 controls phosphorylation of MAPK1 [PMID 1330321, 1381507, 7559390, 7651428, 7898932, 7992057 and 110 more]; MAPK3 [PMID 1330321, 1381507, 1835084, 7535768, 7559390, 7651428 and 1059 more].